# Putative formate acetyltransferase 3 (ybiW, b0823, UniProt P75793); also called Pyruvate formate-lyase 3

Organism: Escherichia coli K-12 MG1655
EC: 4.2.1.-
Location: Cytoplasm
General function: Involved in catalytic activity
Specific function: Acetyl-CoA + formate = CoA + pyruvate

## Metabolites
2-Ketobutyric acid; Acetyl-CoA; Coenzyme A; Formic acid; Propionyl-CoA; Pyruvic acid

## Gene Ontology
Component: cell part; cytoplasm; intracellular part
Function: acetyltransferase activity; acyltransferase activity; C-acetyltransferase activity; catalytic activity; formate C-acetyltransferase activity; transferase activity; transferase activity, transferring acyl groups; transferase activity, transferring acyl groups other than amino-acyl groups
Process: alcohol metabolic process; glucose metabolic process; hexose metabolic process; metabolic process; monosaccharide metabolic process; small molecule metabolic process

## References
PMID 9278503, PMID 16738553, PMID 8905232